(S)-Propane-1,2-diol (cpd19024) in ModelSEED biochemistry

formula C3H8O2, charge 0, mass 76.0; SMILES C[C@H](O)CO; InChIKey DNIAPMSPPWPWGF-VKHMYHEASA-N

Synonyms: (2S)-propane-1,2-diol; (S)-1,2-dihydroxypropane; (S)-1,2-propane-diol; (S)-1,2-propanediol; (S)-1,2-Propanediol; (S)-Propylene glycol; 1,2-dihydroxypropane; 1,2-propane-diol

KEGG C02917; MetaCyc PROPANE-1-2-DIOL; ChEBI 29002; BiGG 12ppd__S

Consumed in:
- NAD + (S)-Propane-1,2-diol <=> NADH + H+ + L-Lactaldehyde (rxn15317, EC 1.1.1.77)
- (S)-Propane-1,2-diol => H2O + Propanal (rxn15325, EC 4.2.1.28)
- NADP + (S)-Propane-1,2-diol <=> NADPH + H+ + L-Lactaldehyde (rxn15345, EC 1.1.1.21, 1.1.1.55)
- NAD + (S)-Propane-1,2-diol <=> NADH + H+ + Acetol (rxn25047)
- NADP + (S)-Propane-1,2-diol <=> NADPH + H+ + D-Lactaldehyde (rxn36052, EC 1.1.1.71)
- NAD + (S)-Propane-1,2-diol <=> NADH + H+ + D-Lactaldehyde (rxn36053, EC 1.1.1.71)
- NADP + (S)-Propane-1,2-diol <=> NADPH + 3 H+ + 2-Oxopropanal (rxn36326, EC 1.1.1.71)
- NAD + (S)-Propane-1,2-diol <=> NADH + 3 H+ + 2-Oxopropanal (rxn36327, EC 1.1.1.71)
- NADP + (S)-Propane-1,2-diol <=> NADPH + H+ + Acetol (rxn57564)